CLTC
Type: protein
Organism: Homo sapiens
Identifier: Q00610
Protein name: Clathrin heavy chain 1

Targets:
CLTC is a component of AP-1/clathrin vescicle (complex). PMID 23103167
CLTC is a component of AP-2/clathrin vescicle (complex). PMID 24789820
CLTC is a component of AP-3/clathrin vescicle (complex). PMID 23103167